Organism: Staphylococcus aureus (strain COL)

Sub-pathway: D-tagatose 6-phosphate from D-galactose 6-phosphate
Step 1 of 1: Galactose-6-phosphate isomerase subunit LacA, gene lacA (SACOL2186), UniProt Q5HE10, EC 5.3.1.26
  aldehydo-D-galactose 6-phosphate = keto-D-tagatose 6-phosphate [RHEA:13033]
  Evidence for the pathway: by sequence model
Step 1 of 1: Galactose-6-phosphate isomerase subunit LacB, gene lacB (SACOL2185), UniProt Q5HE11, EC 5.3.1.26
  aldehydo-D-galactose 6-phosphate = keto-D-tagatose 6-phosphate [RHEA:13033]
  Evidence for the pathway: by sequence model

Pathway: D-galactose 6-phosphate degradation (carbohydrate metabolism) in Staphylococcus aureus (strain COL).
